7-cyano-7-deazaguanine reductase
KEGG ortholog K06879
Symbol: queF
EC: 1.7.1.13

## Reactions catalysed
- 7-Aminomethyl-7-carbaguanine + 2 NADP+ <=> 7-Cyano-7-carbaguanine + 2 NADPH + 2 H+ (R07605)

## Pathways
- Folate biosynthesis (map00790)
- Metabolic pathways (map01100)

## Modules
- PreQ1 biosynthesis, GTP => 7-Aminomethyl-7-deazaguanine (M00988)

## Functional classification
- KEGG Orthology (KO) > Brite Hierarchies > Protein families: genetic information processing > Transfer RNA biogenesis
- Enzymes > 1. Oxidoreductases > 1.7  Acting on other nitrogenous compounds as donors > 1.7.1  With NAD+ or NADP+ as acceptor > 1.7.1.13  preQ1 synthase
- Transfer RNA biogenesis > Prokaryotic type > tRNA modification factors > Other tRNA modification factors

## Genes in model organisms
- Escherichia coli K-12 MG1655: queF
- Pseudomonas aeruginosa PAO1: PA2806

## Cross-references
- COG: COG0780 COG2904
- GO: 0033739

## References
- Van Lanen SG et al. From cyclohydrolase to oxidoreductase: discovery of nitrile reductase activity in a common fold. Proc Natl Acad Sci U S A 102:4264-9 (2005) doi:10.1073/pnas.0408056102
- McCarty RM et al. The deazapurine biosynthetic pathway revealed: in vitro enzymatic synthesis of PreQ(0) from guanosine 5'-triphosphate in four steps. Biochemistry 48:3847-52 (2009) doi:10.1021/bi900400e
